Compound: Afzelechin-(4alpha->8)-afzelechin
KEGG compound C10209

[Properties]
Formula: C30H26O10
Exact mass: 546.1526
Mol weight: 546.52

[Classification]
Lipids > PK  Polyketides > PK12 Flavonoids > PK1203 Proanthocyanidins
Phytochemical compounds > Flavonoids > Complex flavonoids > Proanthocyanidins

[Cross-references]
CAS: 101339-37-1
PubChem: 12395
ChEBI: 2508 75630
LIPIDMAPS: LMPK12030003
KNApSAcK: C00002906
J-GLOBAL: J2.620.219A
